Curated lipid reactions of one Saccharomyces cerevisiae S288c enzyme (SwissLipids):

1. acetyl ester + H2O => aliphatic alcohol + H+ + acetate (RHEA:12958)
2. H2O + butanoate ester => aliphatic alcohol + H+ + butyrate (RHEA:47349)
3. H2O + Triacylglycerol => H+ + Diacylglycerol + Fatty acids (RHEA:12045)

This is YPR147C (Lipid droplet-associated triacylglycerol lipase, Q06522), Saccharomyces cerevisiae S288c.